Txnip: innate immunity interactions
Curated in InnateDB. Organism: Mus musculus.

- Nlrp3 physically associates with Txnip (physical association). anti bait coimmunoprecipitation, blood, PMID 23994575
- Txnip physically associates with Txn1 (physical association). anti bait coimmunoprecipitation, blood, PMID 23994575